Target: BATF
Organism: Homo sapiens
Identifier: Q16520
Protein name: Basic leucine zipper transcriptional factor ATF-like

Regulation collected from pathway and interaction resources:
1. PRKCA (Protein kinase C alpha type) acts on BATF [Kinexus; PMID 12809553]
2. STAT3 (Signal transducer and activator of transcription 3) induces transcription of BATF [ExTRI, GEREDB, NTNU.Curated; PMID 12444555, 21296860]
3. STAT6 (Signal transducer and activator of transcription 6) induces transcription of BATF [Pavlidis2021; PMID 26278622]
4. Phosphorylation at Ser43 by PRKCA [KEA; PMID 12809553]
5. Binding partners, no direction known: ATF4 [IntAct, SPIKE; PMID 20102225, 23661758, 16189514]; CEBPG [IntAct, SPIKE; PMID 20102225, 23661758, 16189514]; DDIT3 [DIP, HINT, HPRD, IntAct, Lit-BM-17, SPIKE; PMID 18330356, 20102225, 16189514, 23661758, 27107012]; DDIT3 [DIP, HINT, HPRD, IntAct, Lit-BM-17, SPIKE; PMID 18330356, 20102225, 16189514, 23661758, 27107012]; FOS [HPRD, SPIKE; PMID 8570175, 16189514]; HLF [IntAct, SPIKE; PMID 20102225, 23661758, 16189514]; IFI35 [HPRD, InnateDB, Lit-BM-17; PMID 8954125]; JUN [HINT, HPRD, IntAct; PMID 20102225, 8570175, 23661758]; JUNB [HINT, HPRD, HuRI, InnateDB, IntAct, Lit-BM-17, SPIKE; PMID 20102225, 29997244, 31467278, 37398436, 8570175, 8954125, 18692475, 23661758, 25416956, 32296183, 32814053, 16189514]; JUND [HINT, HPRD; PMID 20102225, 8570175]; SNAPC5 [HPRD, SPIKE; PMID 16189514]

Intercellular roles and location: intracellular